Caption: Tumor cells produce lactate through glycolysis, resulting in local acidification, further affecting tumor growth and spread. As a signaling molecule, lactate regulates tumor growth, invasion, metastasis and therapeutic response. Lactylation participates in various activities, affects the function of various immune cells in the tumor microenvironment and regulates the biological behavior of tumors. α-KG, α-ketoglutarate; DC, dendritic cell; GLUD, glutamate dehydrogenase; HDAC, histone deacetylase; Kla, lysine lactylation; LDHA, lactate dehydrogenase A; NK, natural killer; PDH, pyruvate dehydrogenase; PPP, pentose phosphate pathway; TCA, tricarboxylic acid; TAM, tumor-associated macrophage; Treg, regulatory T
Paper: Impact of lactylation on the pathogenesis of cancer and its clinical application potential (Review). Xiaomei Wang, et al. Mol Med Rep. 2025 Dec;32(6). PMC12516806, F3
Pathway figure: Tumor cells produce lactate through glycolysis, resulting in local acidification, further affecting tumor growth and spread
